Pathway figure: Proposed signaling pathway regulating GLUT12 translocation and glucose transport
Paper: GLUT12: a second insulin‐responsive glucose transporters as an emerging target for type 2 diabetes. Takashi Matsuzaka, et al. J Diabetes Investig. 2012 Mar 28;3(2):130-131. PMC4020729, F1
Text mining of the figure suggests these Homo sapiens genes: IRS1, PIK3CA, PIK3CB, PIK3CD, PIK3CG, PIK3R3, PIK3R4, PIK3R5, PIK3R6, PIK3R1, PIK3R2, SLC2A12

Caption: Proposed signaling pathway regulating GLUT12 translocation and glucose transport. The insulin receptor phosphorylates IRS1, which activates PI3K and downstream putative effectors that modulate steps in the GLUT12 trafficking pathways. Activation of PI3K signaling is required for insulin‐stimulated GLUT12 translocation to the plasma membrane.
